Reaction: 2 H(+) (MNXM1) + 2 ferrocyanide (MNXM729733) + 3-phenylpyruvate (MNXM730221) = (S)-3-phenyllactate (MNXM726663) + 2 ferricyanide (MNXM729731)
Mass and charge balanced.
Compounds:
- H(+) (MNXM1; mnx:PROTON), H, charge 1, SMILES [H+]
- ferrocyanide (MNXM729733; chebi:5032), C6FeN6, charge -4, SMILES N#C[Fe-4](C#N)(C#N)(C#N)(C#N)C#N
- 3-phenylpyruvate (MNXM730221; chebi:18005), C9H7O3, charge -1, SMILES O=C([O-])C(=O)CC1=CC=CC=C1
- (S)-3-phenyllactate (MNXM726663; chebi:32979), C9H9O3, charge -1, SMILES O=C([O-])[C@@H](O)CC1=CC=CC=C1
- ferricyanide (MNXM729731; chebi:5020), C6FeN6, charge -3, SMILES N#C[Fe-3](C#N)(C#N)(C#N)(C#N)C#N

The same reaction in each source database:
- SABIO-RK: 2 Hexacyanoferrate(III) + L-Phenyllactate = Phenylpyruvate + 2 Hexacyanoferrate(II)

Names: L-lactate dehydrogenase (cytochrome)
EC numbers: 1.1.2.3 (L-lactate dehydrogenase (cytochrome))
Source identifiers: SABIO-RK 8183
MetaNetX MNXR144474
